Reaction: 1-20:5(5Z,8Z,11Z,14Z,17Z)-2-lysophosphatidylethanolamine (MNXM1091657) + hexadecanoyl-CoA (MNXM1106160) = Phosphatidylethanolamine(20:5(5Z,8Z,11Z,14Z,17Z)/16:0) (MNXM1093900) + CoA (MNXM727276)
Not balanced or not checked.
Compounds:
- 1-20:5(5Z,8Z,11Z,14Z,17Z)-2-lysophosphatidylethanolamine (MNXM1091657; biggM:1agpe205)
- hexadecanoyl-CoA (MNXM1106160; chebi:57379), C37H62N7O17P3S, charge -4, SMILES CCCCCCCCCCCCCCCC(=O)SCCNC(=O)CCNC(=O)[C@H](O)C(C)(C)COP(=O)([O-])OP(=O)([O-])OC[C@H]1O[C@@H](N2C=NC3=C2N=CN=C3N)[C@H](O)[C@@H]1OP(=O)([O-])[O-]
- Phosphatidylethanolamine(20:5(5Z,8Z,11Z,14Z,17Z)/16:0) (MNXM1093900; biggM:pe205n3160)
- CoA (MNXM727276; chebi:57287), C21H32N7O16P3S, charge -4, SMILES CC(C)(COP(=O)([O-])OP(=O)([O-])OC[C@H]1O[C@@H](N2C=NC3=C2N=CN=C3N)[C@H](O)[C@@H]1OP(=O)([O-])[O-])[C@@H](O)C(=O)NCCC(=O)NCCS

The same reaction in each source database:
- BiGG: Coenzyme A + Phosphatidylethanolamine(20:5(5Z,8Z,11Z,14Z,17Z)/16:0) = Palmitoyl-CoA (n-C16:0CoA) + 1-20:5(5Z,8Z,11Z,14Z,17Z)-2-lysophosphatidylethanolamine

Names: 2-lysophosphatidylethanolamine O-acyl transferase (20:5(5Z,8Z,11Z,14Z,17Z)/16:0)

Source identifiers: BiGG LPEAT_EPA_PALM_sn2_c
MetaNetX MNXR159369
